Organism: Shewanella baltica (strain OS155 / ATCC BAA-1091)

Sub-pathway: D-alanine from L-alanine
Step 1 of 1: Alanine racemase, gene alr (Sbal_3637), UniProt A3D8P9, EC 5.1.1.1
  L-alanine = D-alanine [RHEA:20249]
  Cofactors: pyridoxal 5'-phosphate
  Function: Catalyzes the interconversion of L-alanine and D-alanine. May also act on other amino acids.
  Evidence for the pathway: by sequence model

Pathway: D-alanine biosynthesis (amino-acid biosynthesis) in Shewanella baltica (strain OS155 / ATCC BAA-1091).
